DDX20 (DEAD-box helicase 20)
Homo sapiens, CollecTRI2

Regulator class: candidate transcription cofactor
Content: signed links from curated resources and from text mining of abstracts (ExTRI2); counts in brackets are statements of an increase or a decrease

Activated targets (5):
- IKBKB (inhibitor of nuclear factor kappa B kinase subunit beta): ExTRI2; PMID 36619669
- MMP9 (matrix metallopeptidase 9): ExTRI2 (2 up, 0 down); PMID 25083991
- PDLIM7 (PDZ and LIM domain 7): ExTRI2; PMID 11689659
- RELA (RELA proto-oncogene, NF-kB subunit): ExTRI2; PMID 36619669
- SMN1 (survival of motor neuron 1, telomeric): ExTRI2; PMID 36619669

Repressed targets (6):
- IGF2 (insulin like growth factor 2): ExTRI2; PMID 14699164
- DNMT1 (DNA methyltransferase 1): ExTRI2; PMID 22898998
- BAX (BCL2 associated X, apoptosis regulator): ExTRI2 (0 up, 2 down); PMID 22174681, 22335944
- CDKN1A (cyclin dependent kinase inhibitor 1A): ExTRI2 (0 up, 2 down); PMID 22174681, 22335944
- TP53 (tumor protein p53): ExTRI2 (0 up, 7 down); PMID 22335944, 22174681, 34974536
- ARRB2 (arrestin beta 2): ExTRI2; PMID 37783676

Targets with no sign in the literature, given a positive sign by the database's default rules (5):
- EGFR (epidermal growth factor receptor): ExTRI2; PMID 36246406
- EGR2 (early growth response 2): ExTRI2; PMID 14699164
- MIR140 (microRNA 140): ExTRI2; PMID 22445758
- NR5A1 (nuclear receptor subfamily 5 group A member 1): ExTRI2; PMID 11145740
- POTEF (POTE ankyrin domain family member F): ExTRI2; PMID 20620147
